RSM7 (SGD:S000003874)
Organism: Saccharomyces cerevisiae S288C
Type: Gene Ontology causal activity model

Annotated activities:
- RSM7 acts in mitochondrial translation [curator inference: PMID 11278769]
- RSM7 has structural constituent of ribosome [direct assay: PMID 11278769]
Other statements:
- RSM7 (located in mitochondrion) [high throughput direct assay: PMID 16823961]
- RSM7 (part of mitochondrial small ribosomal subunit) [direct assay: PMID 11278769]